MNXR176303: RXN-12186.c

Reaction: IN-CHAIN-HYDROXY-FATTY-ACID + 2 NADP(+) + H2O = Fatty-Acids + O2 + 2 NADPH
Not balanced or not checked.
Compounds:
- IN-CHAIN-HYDROXY-FATTY-ACID (MNXM527345; seedM:cpd27272)
- NADP(+) (MNXM5; chebi:58349), C21H25N7O17P3, charge -3, SMILES NC(=O)C1=CC=C[N+]([C@@H]2O[C@H](COP(=O)([O-])OP(=O)([O-])OC[C@H]3O[C@@H](N4C=NC5=C4N=CN=C5N)[C@H](OP(=O)([O-])[O-])[C@@H]3O)[C@@H](O)[C@H]2O)=C1
- H2O (WATER; mnx:WATER), H2O, charge 0, SMILES [H]O[H]
- Fatty-Acids (MNXM728578; seedM:cpd27058), CHO2*, charge 0, SMILES [*]C(=O)O[H]
- O2 (MNXM735438; chebi:15379), O2, charge 0, SMILES O=O
- NADPH (MNXM738702; chebi:57783), C21H26N7O17P3, charge -4, SMILES NC(=O)C1=CN([C@@H]2O[C@H](COP(=O)([O-])OP(=O)([O-])OC[C@H]3O[C@@H](N4C=NC5=C4N=CN=C5N)[C@H](OP(=O)([O-])[O-])[C@@H]3O)[C@@H](O)[C@H]2O)C=CC1

The same reaction in each source database:
- ModelSEED rxn22512 (RXN-12186.c): 2 NADPH + O2 + Fatty-Acids = H2O + 2 NADP + IN-CHAIN-HYDROXY-FATTY-ACID
